Organism: Homo sapiens
Source: IntOGen, type

Members (10):
ABL1, AKT3, ALK, FGFR3, KMT2A, NTRK1, NTRK3, RAF1, RET, ROS1

Category: FUSION